A KEGG ortholog group

Pathways:
  Type I polyketide structures (map01052)

Functional classification:
  KEGG Orthology (KO) > Brite Hierarchies > Protein families: metabolism > Polyketide biosynthesis proteins
  Polyketide biosynthesis proteins > Polyketide synthase (PKS) > Modular type I PKS > cis-AT PKS > Stigmatellin PKS

The ortholog described above: stigmatellin polyketide synthase StiA
KEGG ortholog K16405
Symbol: stiA

References:
  Gaitatzis N et al. The biosynthesis of the aromatic myxobacterial electron transport inhibitor stigmatellin is directed by a novel type of modular polyketide synthase. J Biol Chem 277:13082-90 (2002) PMID:11809757
